Organism: Saccharomyces cerevisiae S288C
Source: Gene Ontology annotations (SGD)

Targets (2):
- HYR1 (S000001476), peroxiredoxin HYR1: target of protein-disulfide reductase activity, direct assay, during or as part of protein oxidation, PMID 28628095
- YAP1 (S000004466), DNA-binding transcription factor YAP1: target of protein-disulfide reductase activity, direct assay, during or as part of protein oxidation, PMID 28628095

Protein: YBP1
Regulator gene: S000000420, Ybp1p
